Akt3: innate immunity interactions
Curated in InnateDB. Organism: Mus musculus.

- Btbd10 interacts with Akt3 (physical association). pull down, fibroblast, kidney, PMID 18160256; affinity chromatography technology, PMID 18160256
- Complex of 291 interactors (physical association; G3bp1 rna, Mug1 rna, Sepsecs rna, Kif24 rna, Rtn3 rna, Tmem210 rna, Bpifb5 rna, Bcas1 rna, Mamld1 rna, 4933411K16Rik rna, Mfge8 rna, Tead3 rna, Cope rna, P4htm rna, Dnttip1 rna, Rab11fip2 rna, Dnajc10 rna, Src rna, Fbxo28 rna, Fstl4 rna, Mrpl15 rna, Zc3h10 rna, Mob3b rna, Mt4 rna, Bdkrb1 rna, Hmox1 rna, 6030452D12Rik rna, Ubr3 rna, Ikbke rna, Ctnna1 rna, Dcaf7 rna, Kndc1 rna, Camk1g rna, Dcaf5 rna, Hira rna, Ranbp2 rna, Kpnb1 rna, Mink1 rna, BC025446 rna, 1700019G17Rik rna, Ddx17 rna, Taar9 rna, Pgf rna, Mapk8ip2 rna, Rps2 rna, Slc25a4 rna, Chid1 rna, Slc25a1 rna, Pycrl rna, Tmprss3 rna, Gm6460 rna, Draxin rna, Tnxb rna, Fus rna, Rangap1 rna, Stk17b rna, Gtpbp6 rna, Fgfr4 rna, Miox rna, 2310061C15Rik rna, Tnrc6c rna, Nlrc5 rna, Epn1 rna, Dlst rna, Neu1 rna, Asb13 rna, Rere rna, Luc7l2 rna, Srsf1 rna, Ccnc rna, Ebf4 rna, Chd4 rna, Mknk2 rna, Hadh rna, Scarf2 rna, 2310036O22Rik rna, Acsf2 rna, Cxcr4 rna, Ddi2 rna, Mtch2 rna, Zfp692 rna, Ifngr2 rna, March6 rna, Rundc3a rna, Snhg3 rna, Kpna2 rna, Sox15 rna, BC005537 rna, Hdac10 rna, Pcsk7 rna, Npm3 rna, Pfkl rna, Gabarap rna, Serpina10 rna, Ddx51 rna, Sdk2 rna, Csnk1g2 rna, Pi4ka rna, Rnf115 rna, Sumo3 rna, Gnpat rna, Masp2 rna, Tbrg4 rna, Vamp2 rna, Sdf2l1 rna, Alg9 rna, Cth rna, Parvg rna, Tssk5 rna, Sh3rf1 rna, Zranb2 rna, Sec24c rna, Recql5 rna, Psmd6 rna, Parl rna, Rsl24d1 rna, Rnf5 rna, Mdn1 rna, Rab4b rna, Rexo1 rna, Thumpd3 rna, Atp13a2 rna, Pou2af1 rna, Timm23 rna, Chd3 rna, Tmbim6 rna, Ifrd2 rna, Srsf5 rna, Gnas rna, Smg5 rna, Hnrnpab rna, Mal rna, Pex19 rna, Srpr rna, Rnf4 rna, Olfr1163 rna, Traf2 rna, Bap1 rna, Aspa rna, Shisa5 rna, Acaca rna, Ddx50 rna, Olfr684 rna, Rbx1 rna, Coq6 rna, Dtnb rna, Eif4g1 rna, Morc2a rna, Opn5 rna, Anapc2 rna, Lrrc33 rna, Rabggtb rna, Pdia6 rna, Tcf3 rna, Glt8d1 rna, Wdr61 rna, Inhbb rna, Adnp2 rna, Ilf3 rna, Ubp1 rna, Ranbp3 rna, R3hdm1 rna, Mcm7 rna, Xrn2 rna, Hiat1 rna, Mcm4 rna, Pa2g4 rna, P2rx4 rna, Dand5 rna, Slc29a1 rna, Elovl1 rna, Ccna2 rna, Rbm38 rna, Dtymk rna, Appbp2 rna, ORF61 rna, Mef2d rna, Mkrn1 rna, Tkt rna, Ddx49 rna, Dgkz rna, Amy1 rna, Nat10 rna, Ankzf1 rna, Cabin1 rna, Ptp4a2 rna, Lactb2 rna, Pml rna, Imp3 rna, Polr2d rna, Bst2 rna, Emd rna, 2010204K13Rik rna, D4Wsu53e rna, Lrrc71 rna, Rcl1 rna, Arhgap23 rna, Ahcy rna, Bhlhe40 rna, Cyb5r1 rna, Bag3 rna, Ivns1abp rna, Lphn1 rna, Ak2 rna, Spcs3 rna, Tug1 rna, Nedd8 rna, B4galt1 rna, Pitpnm2 rna, 2410001C21Rik rna, Actc1 rna, Rasal1 rna, Rnf123 rna, TDPOZ1 rna, 1300001I01Rik rna, Xrcc6bp1 rna, Rer1 rna, Cyb5b rna, Pcnp rna, Stmn1 rna, Nup62 rna, Gna11 rna, Ncapd2 rna, Dpp7 rna, Vipas39 rna, Arfgap1 rna, Cd72 rna, Mll2 rna, Klhdc2 rna, Mll3 rna, Rmnd1 rna, 2810008D09Rik rna, Wdr77 rna, Slc35c2 rna, Tlk2 rna, Pdcd6 rna, Irf3 rna, Rgl2 rna, Rrnad1 rna, Clk1 rna, BC005624 rna, Zcchc17 rna, Fermt3 rna, Dync1li1 rna, Ing4 rna, Ace rna, Mettl22 rna, Tef rna, Dnaja3 rna, Pafah1b3 rna, Pdcd11 rna, Atp2a1 rna, Sall1 rna, Ctsa rna, Atg4d rna, Rbm6 rna, Slc25a12 rna, Psmb7 rna, Dctn2 rna, Ino80 rna, Chtop rna, Fbxl3 rna, Bmi1 rna, Csnk1d rna, Arl1 rna, Clcn4-2 rna, Tuba3a rna, Oxct1 rna, Trim25 rna, Tbc1d23 rna, Pnp rna, Mbtd1 rna, Trim11 rna, Akt3 rna, Kif1c rna, Prpsap1 rna, Smap2 rna, Larp1 rna, Olfr456 rna, Supt4h1 rna, Spata2 rna, Uhrf1bp1l rna, Sae1 rna). rna immunoprecipitation, B cell, spleen, PMID 23553835